Taste receptor type 2 member 9 (gene TAS2R9, UniProt Q9NYW1, HMDBP08044, locus 12p13); also called T2R9, TRB6, Taste receptor family B member 6

Organism: Homo sapiens
Location: Membrane; Multi-pass membrane protein
General function: Involved in G-protein coupled receptor activity
Specific function: Gustducin-coupled receptor implicated in the perception of bitter compounds in the oral cavity and the gastrointestinal tract. Signals through PLCB2 and the calcium-regulated cation channel TRPM5
Domains: TAS2R (PF05296)

Associated metabolites:
Calcium

Gene Ontology:
Component: membrane part; intrinsic to membrane; integral to membrane; cell part
Function: molecular transducer activity; signal transducer activity; receptor activity; transmembrane receptor activity; g-protein coupled receptor activity
Process: sensory perception of taste; sensory perception of chemical stimulus; sensory perception; neurological system process; system process; multicellular organismal process; g-protein coupled receptor protein signaling pathway; cell surface receptor linked signaling pathway; signaling pathway; signaling

References:
PMID 15489334, PMID 10761934, PMID 15496549, PMID 10761935, PMID 12139982, PMID 11696554, PMID 12581520, PMID 15744053